Cytoskeleton bundling-enhancing protein CbeA (cbeA, b2004, UniProt P76364)

Organism: Escherichia coli K-12 MG1655
General function: positive regulation of cytoskeleton organization
Specific function: Antitoxin component of a type IV toxin-antitoxin (TA) module. Labile antitoxin that counteracts the effect of its cognate toxin CbtA (YeeV). It does not bind to the toxin but instead binds to MreB and FtsZ (the toxin targets), enhancing their polymerization by forming higher-order bundles; it is probably retained in the MreB and FtsZ filament bundles. The mechanism has been proposed to require intergenic DNA, in cis, between the cbeA (yeeU) and cbta (yeeV) genes (PubMed:14594833). The intergenic region was not found to be necessary in another study (PubMed:22515815). Also counteracts the morphological defects caused by overexpression of SulA and DicB on cell shape.

Gene Ontology
Function: cytoplasm; cytoskeletal protein binding; metal ion binding; positive regulation of cytoskeleton organization